Fulvestrant (part 15 of 19)
Homo sapiens, Comparative Toxicogenomics Database, MeSH D000077267

- [bisphenol A co-treated with Fulvestrant] results in increased methylation of SAMD3 gene (PMID 31601247)
- [bisphenol A co-treated with Fulvestrant] results in increased methylation of SAMD9 gene (PMID 31601247)
- [bisphenol A co-treated with Fulvestrant] results in decreased methylation of SANBR gene (PMID 31601247)
- [bisphenol A co-treated with Fulvestrant] results in decreased methylation of SASH1 gene (PMID 31601247)
- [bisphenol A co-treated with Fulvestrant] results in decreased methylation of SAXO1 gene (PMID 31601247)
- [bisphenol A co-treated with Fulvestrant] results in increased methylation of SBNO2 gene (PMID 31601247)
- [bisphenol F co-treated with Fulvestrant] results in increased methylation of SBNO2 gene (PMID 31601247)
- [bisphenol A co-treated with Fulvestrant] results in increased methylation of SBSPON gene (PMID 31601247)
- [bisphenol A co-treated with Fulvestrant] results in increased methylation of SCAF1 gene (PMID 31601247)
- [bisphenol S co-treated with Fulvestrant] results in increased methylation of SCAF11 gene (PMID 31601247)
- [bisphenol F co-treated with Fulvestrant] results in decreased methylation of SCAND3 gene (PMID 31601247)
- [bisphenol S co-treated with Fulvestrant] results in decreased methylation of SCAND3 gene (PMID 31601247)
- [bisphenol A co-treated with Fulvestrant] results in decreased methylation of SCARA5 gene (PMID 31601247)
- [bisphenol A co-treated with Fulvestrant] results in decreased methylation of SCART1 gene (PMID 31601247)
- [bisphenol A co-treated with Fulvestrant] results in increased methylation of SCCPDH gene (PMID 31601247)
- [bisphenol A co-treated with Fulvestrant] results in increased methylation of SCFD2 gene (PMID 31601247)
- [bisphenol A co-treated with Fulvestrant] results in increased methylation of SCG3 gene (PMID 31601247)
- [bisphenol A co-treated with Fulvestrant] results in decreased methylation of SCGB3A1 gene (PMID 31601247)
- [bisphenol F co-treated with Fulvestrant] results in increased methylation of SCLT1 gene (PMID 31601247)
- [bisphenol S co-treated with Fulvestrant] results in increased methylation of SCN11A gene (PMID 31601247)
- [bisphenol F co-treated with Fulvestrant] results in decreased methylation of SCN3A gene (PMID 31601247)
- [bisphenol A co-treated with Fulvestrant] results in increased methylation of SCN4A gene (PMID 31601247)
- [bisphenol A co-treated with Fulvestrant] results in decreased methylation of SCN7A gene (PMID 31601247)
- [bisphenol A co-treated with Fulvestrant] results in decreased methylation of SCNN1A gene (PMID 31601247)
- Fulvestrant inhibits the reaction [bisphenol A results in decreased expression of SCNN1G protein] (PMID 27522653)
- [bisphenol A co-treated with Fulvestrant] results in increased methylation of SCOC gene (PMID 31601247)
- [bisphenol A co-treated with Fulvestrant] results in increased methylation of SDF2 gene (PMID 31601247)
- [bisphenol A co-treated with Fulvestrant] results in increased methylation of SDHB gene (PMID 31601247)
- [bisphenol A co-treated with Fulvestrant] affects the methylation of SDK1 gene (PMID 31601247)
- [bisphenol A co-treated with Fulvestrant] results in increased methylation of SDR42E1 gene (PMID 31601247)
- [bisphenol A co-treated with Fulvestrant] results in decreased methylation of SEC14L1 gene (PMID 31601247)
- [bisphenol A co-treated with Fulvestrant] results in increased methylation of SEC23A gene (PMID 31601247)
- [bisphenol A co-treated with Fulvestrant] results in decreased methylation of SEC24B gene (PMID 31601247)
- [bisphenol A co-treated with Fulvestrant] results in increased methylation of SECISBP2L gene (PMID 31601247)
- [bisphenol F co-treated with Fulvestrant] results in increased methylation of SELENOK gene (PMID 31601247)
- [bisphenol A co-treated with Fulvestrant] results in increased methylation of SEMA3B gene (PMID 31601247)
- [bisphenol F co-treated with Fulvestrant] results in decreased methylation of SEMA3B gene (PMID 31601247)
- [bisphenol A co-treated with Fulvestrant] results in decreased methylation of SEMA5A gene (PMID 31601247)
- [bisphenol A co-treated with Fulvestrant] results in increased methylation of SEMA6A gene (PMID 31601247)
- [bisphenol A co-treated with Fulvestrant] affects the methylation of SEMA6D gene (PMID 31601247)
- [bisphenol A co-treated with Fulvestrant] results in increased methylation of SENP6 gene (PMID 31601247)
- [bisphenol A co-treated with Fulvestrant] results in decreased methylation of SEPHS1 gene (PMID 31601247)
- [bisphenol A co-treated with Fulvestrant] results in increased methylation of SEPTIN4 gene (PMID 31601247)
- [bisphenol A co-treated with Fulvestrant] results in increased methylation of SEPTIN7P14 gene (PMID 31601247)
- [bisphenol A co-treated with Fulvestrant] results in increased methylation of SERINC2 gene (PMID 31601247)
- [bisphenol A co-treated with Fulvestrant] results in decreased methylation of SERPINA4 gene (PMID 31601247)
- [bisphenol A co-treated with Fulvestrant] results in increased methylation of SERPINB10 gene (PMID 31601247)
- [bisphenol A co-treated with Fulvestrant] results in decreased methylation of SERPINB11 gene (PMID 31601247)
- [bisphenol S co-treated with Fulvestrant] results in increased methylation of SERPINB5 gene (PMID 31601247)
- [bisphenol A co-treated with Fulvestrant] results in increased methylation of SERPINB8 gene (PMID 31601247)
- Fulvestrant inhibits the reaction [Estradiol results in increased expression of SERPINB9 mRNA] (PMID 17237823)
- Fulvestrant inhibits the reaction [moxestrol results in increased expression of SERPINB9 mRNA] (PMID 10681578)
- Fulvestrant inhibits the reaction [bisphenol A results in increased secretion of SERPINE1 protein] (PMID 31230753)
- [bisphenol A co-treated with Fulvestrant] results in decreased methylation of SERPINE2 gene (PMID 31601247)
- [bisphenol A co-treated with Fulvestrant] results in increased methylation of SERTAD4 gene (PMID 31601247)
- [bisphenol A co-treated with Fulvestrant] results in increased methylation of SERTAD4BP gene (PMID 31601247)
- [bisphenol A co-treated with Fulvestrant] results in increased methylation of SESN2 gene (PMID 31601247)
- [bisphenol A co-treated with Fulvestrant] results in decreased methylation of SESN3 gene (PMID 31601247)
- [bisphenol A co-treated with Fulvestrant] results in increased methylation of SETBP1 gene (PMID 31601247)
- [bisphenol S co-treated with Fulvestrant] results in decreased methylation of SETBP1 gene (PMID 31601247)
- [bisphenol A co-treated with Fulvestrant] results in increased methylation of SETD5 gene (PMID 31601247)
- [bisphenol A co-treated with Fulvestrant] results in increased methylation of SETD9 gene (PMID 31601247)
- [bisphenol A co-treated with Fulvestrant] results in increased methylation of SFMBT2 gene (PMID 31601247)
- [bisphenol A co-treated with Fulvestrant] results in decreased methylation of SFRP2 gene (PMID 31601247)
- [bisphenol A co-treated with Fulvestrant] results in increased methylation of SFTPB gene (PMID 31601247)
- [bisphenol A co-treated with Fulvestrant] results in decreased methylation of SGCD gene (PMID 31601247)
- [bisphenol A co-treated with Fulvestrant] affects the methylation of SGCZ gene (PMID 31601247)
- [bisphenol A co-treated with Fulvestrant] affects the methylation of SGK1 gene (PMID 31601247)
- Fulvestrant inhibits the reaction [bisphenol A results in decreased expression of SGK1 protein] (PMID 29605410)
- Fulvestrant inhibits the reaction [chrysin results in increased expression of SGK1 mRNA] (PMID 33405908)
- Fulvestrant inhibits the reaction [Cyproterone results in increased expression of SGK1 mRNA] (PMID 33405908)
- Fulvestrant inhibits the reaction [daidzein results in increased expression of SGK1 mRNA] (PMID 33405908)
- Fulvestrant inhibits the reaction [Estradiol results in increased expression of SGK1 mRNA] (PMID 33405908)
- Fulvestrant inhibits the reaction [Ethisterone results in increased expression of SGK1 mRNA] (PMID 33405908)
- Fulvestrant inhibits the reaction [Megestrol Acetate results in increased expression of SGK1 mRNA] (PMID 33405908)
- Fulvestrant inhibits the reaction [Norethindrone results in increased expression of SGK1 mRNA] (PMID 33405908)
- Fulvestrant inhibits the reaction [oxybenzone results in increased expression of SGK1 mRNA] (PMID 33405908)
- Fulvestrant inhibits the reaction [[Polystyrenes co-treated with homosalate] results in increased expression of SGK1 protein] (PMID 38381479)
- Fulvestrant inhibits the reaction [Polystyrenes results in increased expression of SGK1 protein] (PMID 38381479)
- Fulvestrant inhibits the reaction [Pregnenolone results in increased expression of SGK1 mRNA] (PMID 33405908)
- Fulvestrant inhibits the reaction [Progesterone results in increased expression of SGK1 mRNA] (PMID 33405908)
- Fulvestrant inhibits the reaction [Spironolactone results in increased expression of SGK1 mRNA] (PMID 33405908)
- [bisphenol A co-treated with Fulvestrant] results in decreased methylation of SGMS1 gene (PMID 31601247)
- [bisphenol S co-treated with Fulvestrant] results in decreased methylation of SGMS1 gene (PMID 31601247)
- [bisphenol A co-treated with Fulvestrant] results in decreased methylation of SGMS2 gene (PMID 31601247)
- [bisphenol F co-treated with Fulvestrant] results in increased methylation of SGPP2 gene (PMID 31601247)
- [bisphenol A co-treated with Fulvestrant] results in decreased methylation of SH2D3A gene (PMID 31601247)
- [bisphenol A co-treated with Fulvestrant] results in increased methylation of SH2D6 gene (PMID 31601247)
- [bisphenol A co-treated with Fulvestrant] results in decreased methylation of SH2D7 gene (PMID 31601247)
- [bisphenol A co-treated with Fulvestrant] results in increased methylation of SH3BP4 gene (PMID 31601247)
- [bisphenol A co-treated with Fulvestrant] results in increased methylation of SH3PXD2A gene (PMID 31601247)
- [bisphenol A co-treated with Fulvestrant] results in increased methylation of SH3RF1 gene (PMID 31601247)
- [bisphenol A co-treated with Fulvestrant] results in increased methylation of SH3RF3 gene (PMID 31601247)
- [bisphenol A co-treated with Fulvestrant] results in increased methylation of SH3TC2 gene (PMID 31601247)
- [bisphenol A co-treated with Fulvestrant] results in increased methylation of SHANK1 gene (PMID 31601247)
- [bisphenol F co-treated with Fulvestrant] results in increased methylation of SHANK3 gene (PMID 31601247)
- [bisphenol A co-treated with Fulvestrant] results in increased methylation of SHB gene (PMID 31601247)
- [bisphenol F co-treated with Fulvestrant] results in increased methylation of SHB gene (PMID 31601247)
- [bisphenol A co-treated with Fulvestrant] results in decreased methylation of SHC2 gene (PMID 31601247)
- [bisphenol A co-treated with Fulvestrant] results in decreased methylation of SHC3 gene (PMID 31601247)
- [bisphenol A co-treated with Fulvestrant] results in decreased methylation of SHISA3 gene (PMID 31601247)
- [bisphenol S co-treated with Fulvestrant] results in decreased methylation of SHISA9 gene (PMID 31601247)
- [bisphenol A co-treated with Fulvestrant] results in decreased methylation of SHOX2 gene (PMID 31601247)
- [bisphenol A co-treated with Fulvestrant] results in decreased methylation of SHPK gene (PMID 31601247)
- [bisphenol A co-treated with Fulvestrant] results in increased methylation of SHQ1 gene (PMID 31601247)
- [bisphenol F co-treated with Fulvestrant] results in increased methylation of SHROOM2 gene (PMID 31601247)
- [bisphenol F co-treated with Fulvestrant] results in increased methylation of SHROOM3 gene (PMID 31601247)
- [bisphenol A co-treated with Fulvestrant] results in decreased methylation of SHROOM4 gene (PMID 31601247)
- [bisphenol A co-treated with Fulvestrant] results in increased methylation of SIK2 gene (PMID 31601247)
- [bisphenol A co-treated with Fulvestrant] results in increased methylation of SIL1 gene (PMID 31601247)
- [bisphenol A co-treated with Fulvestrant] results in increased methylation of SIM1 gene (PMID 31601247)
- [bisphenol A co-treated with Fulvestrant] results in decreased methylation of SIM2 gene (PMID 31601247)
- [bisphenol F co-treated with Fulvestrant] results in decreased methylation of SIN3A gene (PMID 31601247)
- [bisphenol A co-treated with Fulvestrant] results in increased methylation of SINHCAF gene (PMID 31601247)
- [bisphenol A co-treated with Fulvestrant] results in decreased methylation of SKAP1 gene (PMID 31601247)
- [bisphenol F co-treated with Fulvestrant] results in decreased methylation of SKAP1 gene (PMID 31601247)
- [bisphenol A co-treated with Fulvestrant] results in decreased methylation of SKIDA1 gene (PMID 31601247)
- Fulvestrant inhibits the reaction [bisphenol A results in increased expression of SKIL protein] (PMID 26407941)
- Fulvestrant inhibits the reaction [Estradiol results in increased expression of SKIL protein] (PMID 26407941)
- Fulvestrant inhibits the reaction [nonylphenol results in increased expression of SKIL protein] (PMID 26407941)
- [bisphenol A co-treated with Fulvestrant] results in decreased methylation of SKOR1 gene (PMID 31601247)
- [bisphenol S co-treated with Fulvestrant] results in increased methylation of SKP1 gene (PMID 31601247)
- [bisphenol A co-treated with Fulvestrant] results in increased methylation of SLC12A3 gene (PMID 31601247)
- [bisphenol A co-treated with Fulvestrant] results in decreased methylation of SLC12A8 gene (PMID 31601247)
- [bisphenol A co-treated with Fulvestrant] results in increased methylation of SLC14A2 gene (PMID 31601247)
- [bisphenol F co-treated with Fulvestrant] results in increased methylation of SLC16A3 gene (PMID 31601247)
- [bisphenol A co-treated with Fulvestrant] results in increased methylation of SLC16A9 gene (PMID 31601247)
- [bisphenol A co-treated with Fulvestrant] results in increased methylation of SLC17A2 gene (PMID 31601247)
- [bisphenol A co-treated with Fulvestrant] results in increased methylation of SLC17A4 gene (PMID 31601247)
- [bisphenol A co-treated with Fulvestrant] results in increased methylation of SLC17A8 gene (PMID 31601247)
- [bisphenol A co-treated with Fulvestrant] results in increased methylation of SLC18A2 gene (PMID 31601247)
- [bisphenol A co-treated with Fulvestrant] results in decreased methylation of SLC19A3 gene (PMID 31601247)
- [bisphenol A co-treated with Fulvestrant] results in increased methylation of SLC1A1 gene (PMID 31601247)
- [bisphenol A co-treated with Fulvestrant] results in increased methylation of SLC1A2 gene (PMID 31601247)
- [bisphenol F co-treated with Fulvestrant] results in increased methylation of SLC20A2 gene (PMID 31601247)
- [bisphenol A co-treated with Fulvestrant] results in increased methylation of SLC22A10 gene (PMID 31601247)
- [bisphenol A co-treated with Fulvestrant] results in decreased methylation of SLC22A2 gene (PMID 31601247)
- [bisphenol A co-treated with Fulvestrant] affects the methylation of SLC22A3 gene (PMID 31601247)
- [bisphenol A co-treated with Fulvestrant] results in decreased methylation of SLC24A2 gene (PMID 31601247)
- [bisphenol S co-treated with Fulvestrant] results in decreased methylation of SLC24A2 gene (PMID 31601247)
- [bisphenol A co-treated with Fulvestrant] results in increased methylation of SLC25A21 gene (PMID 31601247)
- [bisphenol A co-treated with Fulvestrant] results in decreased methylation of SLC25A26 gene (PMID 31601247)
- [bisphenol A co-treated with Fulvestrant] results in increased methylation of SLC25A29 gene (PMID 31601247)
- [bisphenol A co-treated with Fulvestrant] results in increased methylation of SLC25A4 gene (PMID 31601247)
- [bisphenol A co-treated with Fulvestrant] results in decreased methylation of SLC25A41 gene (PMID 31601247)
- [bisphenol A co-treated with Fulvestrant] results in increased methylation of SLC25A43 gene (PMID 31601247)
- [bisphenol F co-treated with Fulvestrant] results in increased methylation of SLC25A51P4 gene (PMID 31601247)
- [bisphenol F co-treated with Fulvestrant] results in increased methylation of SLC26A4 gene (PMID 31601247)
- [bisphenol A co-treated with Fulvestrant] results in decreased methylation of SLC28A1 gene (PMID 31601247)
- [bisphenol A co-treated with Fulvestrant] results in decreased methylation of SLC29A1 gene (PMID 31601247)
- [bisphenol A co-treated with Fulvestrant] results in increased methylation of SLC2A12 gene (PMID 31601247)
- [bisphenol A co-treated with Fulvestrant] results in increased methylation of SLC2A13 gene (PMID 31601247)
- [bisphenol A co-treated with Fulvestrant] results in increased methylation of SLC2A5 gene (PMID 31601247)
- [bisphenol A co-treated with Fulvestrant] results in increased methylation of SLC2A8 gene (PMID 31601247)
- [bisphenol A co-treated with Fulvestrant] results in increased methylation of SLC2A9 gene (PMID 31601247)
- [bisphenol A co-treated with Fulvestrant] results in increased methylation of SLC30A5 gene (PMID 31601247)
- [bisphenol A co-treated with Fulvestrant] results in decreased methylation of SLC30A9 gene (PMID 31601247)
- [bisphenol S co-treated with Fulvestrant] results in increased methylation of SLC35D2 gene (PMID 31601247)
- [bisphenol A co-treated with Fulvestrant] results in increased methylation of SLC35F3 gene (PMID 31601247)
- [bisphenol A co-treated with Fulvestrant] results in decreased methylation of SLC3A2 gene (PMID 31601247)
- [bisphenol A co-treated with Fulvestrant] results in increased methylation of SLC45A1 gene (PMID 31601247)
- [bisphenol F co-treated with Fulvestrant] results in increased methylation of SLC45A1 gene (PMID 31601247)
- [bisphenol A co-treated with Fulvestrant] results in increased methylation of SLC47A1 gene (PMID 31601247)
- [bisphenol A co-treated with Fulvestrant] results in increased methylation of SLC47A2 gene (PMID 31601247)
- [bisphenol F co-treated with Fulvestrant] results in increased methylation of SLC49A3 gene (PMID 31601247)
- [bisphenol S co-treated with Fulvestrant] results in increased methylation of SLC49A3 gene (PMID 31601247)
- [bisphenol A co-treated with Fulvestrant] results in decreased methylation of SLC4A4 gene (PMID 31601247)
- [bisphenol A co-treated with Fulvestrant] results in increased methylation of SLC4A5 gene (PMID 31601247)
- [bisphenol A co-treated with Fulvestrant] results in increased methylation of SLC50A1 gene (PMID 31601247)
- [bisphenol A co-treated with Fulvestrant] results in increased methylation of SLC51A gene (PMID 31601247)
- [bisphenol S co-treated with Fulvestrant] results in increased methylation of SLC5A10 gene (PMID 31601247)
- [bisphenol A co-treated with Fulvestrant] results in decreased methylation of SLC5A9 gene (PMID 31601247)
- [bisphenol S co-treated with Fulvestrant] results in decreased methylation of SLC60A2 gene (PMID 31601247)
- [bisphenol S co-treated with Fulvestrant] results in decreased methylation of SLC66A3 gene (PMID 31601247)
- [bisphenol F co-treated with Fulvestrant] results in decreased methylation of SLC67A1 gene (PMID 31601247)
- [bisphenol A co-treated with Fulvestrant] results in decreased methylation of SLC6A12 gene (PMID 31601247)
- [bisphenol A co-treated with Fulvestrant] results in increased methylation of SLC6A15 gene (PMID 31601247)
- [bisphenol A co-treated with Fulvestrant] results in increased methylation of SLC6A19 gene (PMID 31601247)
- [bisphenol A co-treated with Fulvestrant] results in increased methylation of SLC6A2 gene (PMID 31601247)
- [bisphenol A co-treated with Fulvestrant] results in decreased methylation of SLC6A20 gene (PMID 31601247)
- [bisphenol A co-treated with Fulvestrant] results in decreased methylation of SLC6A3 gene (PMID 31601247)
- [bisphenol A co-treated with Fulvestrant] results in decreased methylation of SLC6A4 gene (PMID 31601247)
- [bisphenol A co-treated with Fulvestrant] results in increased methylation of SLC6A6 gene (PMID 31601247)
- [bisphenol F co-treated with Fulvestrant] results in increased methylation of SLC6A6 gene (PMID 31601247)
- [bisphenol A co-treated with Fulvestrant] results in decreased methylation of SLC71A3P gene (PMID 31601247)
- [bisphenol A co-treated with Fulvestrant] results in increased methylation of SLC7A6 gene (PMID 31601247)
- [bisphenol F co-treated with Fulvestrant] results in increased methylation of SLC7A8 gene (PMID 31601247)
- [bisphenol A co-treated with Fulvestrant] affects the methylation of SLC8A1 gene (PMID 31601247)
- [bisphenol A co-treated with Fulvestrant] results in increased methylation of SLC9A3 gene (PMID 31601247)
- [bisphenol S co-treated with Fulvestrant] results in decreased methylation of SLC9A3 gene (PMID 31601247)
- [bisphenol S co-treated with Fulvestrant] results in decreased methylation of SLCO5A1 gene (PMID 31601247)
- [bisphenol A co-treated with Fulvestrant] results in increased methylation of SLIT3 gene (PMID 31601247)
- [bisphenol A co-treated with Fulvestrant] results in decreased methylation of SLITRK6 gene (PMID 31601247)
- [bisphenol A co-treated with Fulvestrant] affects the methylation of SMAD3 gene (PMID 31601247)
- Fulvestrant inhibits the reaction [4-nonylphenol results in decreased phosphorylation of SMAD3 protein] (PMID 24308608)
- Fulvestrant inhibits the reaction [benzophenone results in decreased phosphorylation of SMAD3 protein] (PMID 24308608)
- Fulvestrant inhibits the reaction [bisphenol A results in decreased phosphorylation of SMAD3 protein] (PMID 24308608, 26407941)
- Fulvestrant inhibits the reaction [Estradiol results in decreased phosphorylation of SMAD3 protein] (PMID 24308608, 26407941)
- Fulvestrant inhibits the reaction [nonylphenol results in decreased phosphorylation of SMAD3 protein] (PMID 26407941)
- [bisphenol A co-treated with Fulvestrant] results in decreased methylation of SMAD7 gene (PMID 31601247)
- [bisphenol S co-treated with Fulvestrant] results in decreased methylation of SMAD7 gene (PMID 31601247)
- [bisphenol A co-treated with Fulvestrant] results in increased methylation of SMAP2 gene (PMID 31601247)
- [bisphenol F co-treated with Fulvestrant] results in increased methylation of SMARCA2 gene (PMID 31601247)
- [bisphenol S co-treated with Fulvestrant] results in increased methylation of SMARCA5 gene (PMID 31601247)
- [bisphenol S co-treated with Fulvestrant] results in decreased methylation of SMC6 gene (PMID 31601247)
- [bisphenol A co-treated with Fulvestrant] results in increased methylation of SMG6 gene (PMID 31601247)
- [bisphenol S co-treated with Fulvestrant] results in increased methylation of SMG9 gene (PMID 31601247)
- [bisphenol A co-treated with Fulvestrant] results in decreased methylation of SMIM12 gene (PMID 31601247)
- [bisphenol A co-treated with Fulvestrant] results in increased methylation of SMIM13 gene (PMID 31601247)
- [bisphenol A co-treated with Fulvestrant] results in increased methylation of SMIM21 gene (PMID 31601247)
- [bisphenol A co-treated with Fulvestrant] results in increased methylation of SMIM35 gene (PMID 31601247)
- [bisphenol S co-treated with Fulvestrant] results in decreased methylation of SMOC2 gene (PMID 31601247)
- [bisphenol A co-treated with Fulvestrant] results in decreased methylation of SMR3B gene (PMID 31601247)
- [bisphenol S co-treated with Fulvestrant] results in decreased methylation of SMYD3 gene (PMID 31601247)
- [bisphenol A co-treated with Fulvestrant] results in decreased methylation of SMYD4 gene (PMID 31601247)
- Fulvestrant inhibits the reaction [2,4-dihydroxybenzophenone results in increased expression of SNAI1 protein] (PMID 27145024)
- Fulvestrant inhibits the reaction [3,4,5,3',4'-pentachlorobiphenyl results in increased expression of SNAI1 mRNA] (PMID 28284859)
- Fulvestrant inhibits the reaction [4-tert-octylphenol results in increased expression of SNAI1 protein] (PMID 27145024)
- Fulvestrant inhibits the reaction [bisphenol A results in increased expression of SNAI1 mRNA] (PMID 25690688)
- Fulvestrant inhibits the reaction [bisphenol A results in increased expression of SNAI1 protein] (PMID 25690688, 28844962)
- Fulvestrant inhibits the reaction [Estradiol results in increased expression of SNAI1 mRNA] (PMID 25690688)
- Fulvestrant inhibits the reaction [Estradiol results in increased expression of SNAI1 protein] (PMID 25690688, 27539251, 28844962)
- Fulvestrant inhibits the reaction [fludioxonil results in increased expression of SNAI1 protein] (PMID 27539251)
- Fulvestrant inhibits the reaction [nonylphenol results in increased expression of SNAI1 mRNA] (PMID 25690688)
- Fulvestrant inhibits the reaction [nonylphenol results in increased expression of SNAI1 protein] (PMID 25690688)
- Fulvestrant inhibits the reaction [Triclosan results in increased expression of SNAI1 protein] (PMID 28844962)
- Fulvestrant inhibits the reaction [2,4-dihydroxybenzophenone results in increased expression of SNAI2 protein] (PMID 27145024)
- Fulvestrant inhibits the reaction [4-tert-octylphenol results in increased expression of SNAI2 protein] (PMID 27145024)
- Fulvestrant inhibits the reaction [bisphenol A results in increased expression of SNAI2 mRNA] (PMID 25690688)
- Fulvestrant inhibits the reaction [bisphenol A results in increased expression of SNAI2 protein] (PMID 28844962)
- Fulvestrant inhibits the reaction [Estradiol results in increased expression of SNAI2 mRNA] (PMID 25690688)
- Fulvestrant inhibits the reaction [Estradiol results in increased expression of SNAI2 protein] (PMID 28844962)
- Fulvestrant inhibits the reaction [nonylphenol results in increased expression of SNAI2 mRNA] (PMID 25690688)
- Fulvestrant inhibits the reaction [Triclosan results in increased expression of SNAI2 protein] (PMID 28844962)
- [bisphenol S co-treated with Fulvestrant] results in increased methylation of SNCA gene (PMID 31601247)
- [bisphenol A co-treated with Fulvestrant] results in decreased methylation of SND1 gene (PMID 31601247)
- [bisphenol A co-treated with Fulvestrant] results in increased methylation of SNHG6 gene (PMID 31601247)
- [bisphenol S co-treated with Fulvestrant] results in increased methylation of SNN gene (PMID 31601247)
- [bisphenol F co-treated with Fulvestrant] results in increased methylation of SNORC gene (PMID 31601247)
- [bisphenol A co-treated with Fulvestrant] results in increased methylation of SNORD114-22 gene (PMID 31601247)
- [bisphenol A co-treated with Fulvestrant] results in decreased methylation of SNORD114-7 gene (PMID 31601247)
- [bisphenol A co-treated with Fulvestrant] results in decreased methylation of SNORD115-11 gene (PMID 31601247)
- [bisphenol A co-treated with Fulvestrant] results in increased methylation of SNRNP40 gene (PMID 31601247)
- [bisphenol A co-treated with Fulvestrant] results in increased methylation of SNTB1 gene (PMID 31601247)
- [bisphenol A co-treated with Fulvestrant] affects the methylation of SNTG2 gene (PMID 31601247)
- [bisphenol F co-treated with Fulvestrant] results in increased methylation of SNTG2 gene (PMID 31601247)
- [bisphenol A co-treated with Fulvestrant] results in increased methylation of SNX10 gene (PMID 31601247)
- [bisphenol A co-treated with Fulvestrant] results in increased methylation of SNX19 gene (PMID 31601247)
- [bisphenol S co-treated with Fulvestrant] results in decreased methylation of SNX25 gene (PMID 31601247)
- [bisphenol A co-treated with Fulvestrant] results in increased methylation of SNX29 gene (PMID 31601247)
- [bisphenol S co-treated with Fulvestrant] results in increased methylation of SNX29 gene (PMID 31601247)
- [bisphenol A co-treated with Fulvestrant] results in decreased methylation of SNX31 gene (PMID 31601247)
- Fulvestrant inhibits the reaction [afimoxifene results in increased expression of SOCS1 mRNA] (PMID 16849584)
- Fulvestrant inhibits the reaction [Estradiol results in increased expression of SOCS3 mRNA] (PMID 16055089)
- Fulvestrant inhibits the reaction [Genistein results in increased expression of SOCS3 mRNA] (PMID 16055089)
- [bisphenol F co-treated with Fulvestrant] results in increased methylation of SOD1 gene (PMID 31601247)
- Fulvestrant inhibits the reaction [4,4',4''-(4-propyl-((1)H)-pyrazole-1,3,5-triyl) tris-phenol inhibits the reaction [Glucose results in decreased expression of and results in decreased activity of SOD2 protein]] (PMID 20962025)
- [bisphenol A co-treated with Fulvestrant] results in decreased methylation of SORBS1 gene (PMID 31601247)
- [bisphenol A co-treated with Fulvestrant] results in increased methylation of SORCS1 gene (PMID 31601247)
- [bisphenol A co-treated with Fulvestrant] affects the methylation of SORCS2 gene (PMID 31601247)
- [bisphenol A co-treated with Fulvestrant] results in increased methylation of SORL1 gene (PMID 31601247)
- [bisphenol A co-treated with Fulvestrant] results in increased methylation of SOS1 gene (PMID 31601247)
- [bisphenol A co-treated with Fulvestrant] results in increased methylation of SOS2 gene (PMID 31601247)
- [bisphenol A co-treated with Fulvestrant] results in decreased methylation of SOSTDC1 gene (PMID 31601247)
- [bisphenol A co-treated with Fulvestrant] affects the methylation of SOX5 gene (PMID 31601247)
- [bisphenol A co-treated with Fulvestrant] results in decreased methylation of SOX6 gene (PMID 31601247)
- [bisphenol A co-treated with Fulvestrant] results in increased methylation of SP110 gene (PMID 31601247)
- [bisphenol A co-treated with Fulvestrant] results in increased methylation of SP140 gene (PMID 31601247)
- [bisphenol S co-treated with Fulvestrant] results in decreased methylation of SP3 gene (PMID 31601247)
